Organism: Paramagnetospirillum magneticum (strain ATCC 700264 / AMB-1) (Magnetospirillum magneticum)

Sub-pathway: chorismate from D-erythrose 4-phosphate and phosphoenolpyruvate
Step 4 of 7: Shikimate dehydrogenase (NADP(+)), gene aroE (amb4547), UniProt Q2VYH4, EC 1.1.1.25
  shikimate + NADP(+) = 3-dehydroshikimate + NADPH + H(+) [RHEA:17737]
  Evidence for the pathway: by sequence model
Step 5 of 7: Shikimate kinase, gene aroK (amb3926), UniProt Q2W095, EC 2.7.1.71
  shikimate + ATP = 3-phosphoshikimate + ADP + H(+) [RHEA:13121]
  Cofactors: Mg(2+)
  Location: Cytoplasm
  Function: Catalyzes the specific phosphorylation of the 3-hydroxyl group of shikimic acid using ATP as a cosubstrate.
  Evidence for the pathway: by sequence model
Step 6 of 7: 3-phosphoshikimate 1-carboxyvinyltransferase, gene aroA (amb4263), UniProt Q2VZA8, EC 2.5.1.19
  3-phosphoshikimate + phosphoenolpyruvate => 5-O-(1-carboxyvinyl)-3-phosphoshikimate + phosphate [RHEA:21256]
  Location: Cytoplasm
  Function: Catalyzes the transfer of the enolpyruvyl moiety of phosphoenolpyruvate (PEP) to the 5-hydroxyl of shikimate-3-phosphate (S3P) to produce enolpyruvyl shikimate-3-phosphate and inorganic phosphate.
  Evidence for the pathway: by sequence model
Step 7 of 7: Chorismate synthase, gene aroC (amb1590), UniProt Q2W6Y1, EC 4.2.3.5
  5-O-(1-carboxyvinyl)-3-phosphoshikimate = chorismate + phosphate [RHEA:21020]
  Cofactors: FMNH2
  Evidence for the pathway: by sequence model

Pathway: chorismate biosynthesis (metabolic intermediate biosynthesis) in Paramagnetospirillum magneticum (strain ATCC 700264 / AMB-1) (Magnetospirillum magneticum).
